MNXR154016: Cis 4 hydroxy D proline oxidase

Reaction: 1 pyrroline 4 hydroxy 2 carboxylate (MNXM1091681) + 2 Ferrocytochrome (MNXM5750) = Cis 4 Hydroxy D proline (MNXM1091957) + 2 Ferricytochrome c (MNXM731967)
Not balanced or not checked.
Compounds:
- 1 pyrroline 4 hydroxy 2 carboxylate (MNXM1091681; biggM:1py4h3c)
- Ferrocytochrome (MNXM5750; hmdb:HMDB0012947), C33H32FeN4O4, charge 2, SMILES C=CC1=C2C=C3C(C)=C(C)C4=[N+]3[Fe]35N6C(=C4)C(C)=C(CCC(=O)O)C6=CC4=[N+]3C(=CC(=C1C)N25)C(C)=C4CCC(=O)O
- Cis 4 Hydroxy D proline (MNXM1091957; biggM:4hpro_DC)
- Ferricytochrome c (MNXM731967; biggM:ficytc)

The same reaction in each source database:
- BiGG 4HDPROO (Cis 4 hydroxy D proline oxidase): H+ + 2 Ferrocytochrome c C42H53FeN8O6S2 + 1 pyrroline 4 hydroxy 2 carboxylate = 2 Ferricytochrome c C42H52FeN8O6S2 + Cis 4 Hydroxy D proline
